Regulon: TreR regulon
Organism: Shewanella frigidimarina NCIMB 400
Source: RegPrecise 3
Regulator type: Transcription factor
Regulation mode: repressor
Size: 4 genes in 3 operons
Method: comparative genomics reconstruction; positions are relative to the first gene's start codon
Biological process: Trehalose utilization
Effector: Trehalose
Regulator family: LacI
Regulator locus tag: Sfri_3504
Regulog: TreR - Shewanellaceae

Regulated operons:
Operon treR
  Sites: CAATGCAAACGTTTGCAATA at -126 (score 6.4); TTATGCAAACGTTTGCATTT at -103 (score 6.5)
  treR (Sfri_3504): Transcriptional regulator of trehalose utilization, LacI family
Operon omp(Tre)
  Sites: AAATGCAAACGTTTGCATAA at -133 (score 6.5); TATTGCAAACGTTTGCATTG at -110 (score 6.4)
  omp(Tre) (Sfri_3503): Trehalose-regulated TonB-dependent outer membrane receptor
Operon treT-treF
  Site: AAATGCAAACGATTGCATTA at -72 (score 6.5)
  treT (Sfri_3505): Predicted trehalose permease, MFS family, FucP subfamily
  treF (Sfri_3506): Trehalase (EC 3.2.1.28)
